One subsystem of iEC1349_Crooks, a genome-scale metabolic model of Escherichia coli ATCC 8739: 1 reaction and 1 gene.
The model file names no subsystems; reactions are grouped by the subsystem or pathway that their identifiers have in BiGG, VMH, KEGG or MetaCyc, so a group may be only a fragment of its pathway.

1. 4-CARBOXYMUCONOLACTONE-DECARBOXYLASE-RXN, EC 4.1.1.44
   4-Carboxymuconolactone + H+ -> 5-Oxo-4,5-dihydrofuran-2-acetate + CO2  (cytosol)
   Genes: ECOLC_RS10105

Subsystem: Aromatic Compounds Degradation, B Ketoadipate pathway